Organism: Anaeromyxobacter dehalogenans (strain ATCC BAA-258 / DSM 21875 / 2CP-1)

Sub-pathway: L-histidine from 5-phospho-alpha-D-ribose 1-diphosphate
Step 1 of 9: ATP phosphoribosyltransferase, gene hisG (A2cp1_0393), UniProt B8JAT9, EC 2.4.2.17
  1-(5-phospho-beta-D-ribosyl)-ATP + diphosphate = 5-phospho-alpha-D-ribose 1-diphosphate + ATP [RHEA:18473]
  Location: Cytoplasm
  Evidence for the pathway: by sequence model
Step 1 of 9: ATP phosphoribosyltransferase regulatory subunit, gene hisZ (A2cp1_2692), UniProt B8JDI0
  Location: Cytoplasm
  Function: Required for the first step of histidine biosynthesis. May allow the feedback regulation of ATP phosphoribosyltransferase activity by histidine.
  Evidence for the pathway: by sequence model
Step 4 of 9: 1-(5-phosphoribosyl)-5-[(5-phosphoribosylamino)methylideneamino] imidazole-4-carboxamide isomerase, gene hisA (A2cp1_0752), UniProt B8JDL2, EC 5.3.1.16
  1-(5-phospho-beta-D-ribosyl)-5-[(5-phospho-beta-D-ribosylamino)methylideneamino]imidazole-4-carboxamide = 5-[(5-phospho-1-deoxy-D-ribulos-1-ylimino)methylamino]-1-(5-phospho-beta-D-ribosyl)imidazole-4-carboxamide [RHEA:15469]
  Location: Cytoplasm
  Evidence for the pathway: by sequence model
Step 6 of 9: Imidazoleglycerol-phosphate dehydratase, gene hisB (A2cp1_0750), UniProt B8JDL0, EC 4.2.1.19
  D-erythro-1-(imidazol-4-yl)glycerol 3-phosphate = 3-(imidazol-4-yl)-2-oxopropyl phosphate + H2O [RHEA:11040]
  Location: Cytoplasm
  Evidence for the pathway: by sequence model

Pathway: L-histidine biosynthesis (amino-acid biosynthesis) in Anaeromyxobacter dehalogenans (strain ATCC BAA-258 / DSM 21875 / 2CP-1).
